ModelSEED biochemistry: compounds

Salmonella enterica serotype O:59 O antigen repeat unit (cpd46069): formula C28H48N2O20, charge 0, mass 732.689; SMILES CC(=O)N[C@@H]1[C@@H](O[C@@H]2O[C@@H](C)[C@H](O[C@H]3O[C@H](CO)[C@@H](O)[C@H](O[C@@H]4O[C@H](CO)[C@H](O)[C@H](O)[C@H]4O)[C@H]3NC(C)=O)[C@@H](O)[C@H]2O)[C@H](O)[C@@H](CO)O[C@H]1O; InChIKey WIRQLKFOLJUHOP-CSGNPEOSSA-N; synonyms beta-D-Gal-(1->3)-alpha-D-GlcNAc-(1->4)-alpha-L-Rha-(1->3)-beta-D-GlcNAc; beta-D-galactopyranosyl-(1->3)-alpha-L-rhamnopyranosyl-(1->3)-N-acetyl-beta-D-glucosamine; MetaCyc CPD-23856
Salmonella enterica serotype O:43 O antigen repeat unit (cpd46070): formula C34H58N2O25, charge 0, mass 894.83; SMILES CC(=O)N[C@@H]1[C@@H](O[C@H]2O[C@H](CO)[C@H](O)[C@H](O[C@@H]3O[C@H](CO)[C@H](O)[C@H](O[C@H]4O[C@H](CO)[C@H](O)[C@H](O)[C@H]4O)[C@H]3O[C@@H]3O[C@@H](C)[C@@H](O)[C@@H](O)[C@@H]3O)[C@H]2NC(C)=O)[C@H](O)[C@@H](CO)O[C@H]1O; InChIKey ZVNHTKRAGCIGNI-FVLCISQDSA-N; synonyms Salmonella enterica group U O antigen repeat unit; alpha-L-Fuc-(1->2)-[alpha-D-Gal-(1->3)]-beta-D-Gal-(1->3)-alpha-D-GalNAc-(1->3)-beta-D-GlcNA; alpha-L-fucopyranosyl-(1->2)-[alpha-D-galactopyranosyl-(1->3)]-beta-D-galactopyranosyl-(1->3)-N-acetyl-alpha-D-galactosaminyl-(1->3)-N-acetyl-beta-D-glucosamine; MetaCyc CPD-23796
Salmonella enterica serotype O:13 O antigen repeat unit (cpd46071): formula C28H48N2O20, charge 0, mass 732.689; SMILES CC(=O)N[C@@H]1[C@@H](O[C@H]2O[C@H](CO)[C@H](O)[C@H](O[C@@H]3O[C@H](CO)[C@H](O)[C@H](O)[C@H]3O[C@@H]3O[C@@H](C)[C@@H](O)[C@@H](O)[C@@H]3O)[C@H]2NC(C)=O)[C@H](O)[C@@H](CO)O[C@@H]1O; InChIKey FABCCDZRYMJMQT-SFYQFAKCSA-N; synonyms Salmonella enterica group G O antigen repeat unit; alpha-L-Fuc-(1->2)-beta-D-Gal-(1->3)-alpha-D-GalNAc-(1->3)-alpha-D-GlcNAc; alpha-L-fucopyranosyl-(1->2)-beta-D-galactopyranosyl-(1->3)-N-acetyl-alpha-D-galactosaminyl-(1->3)-N-acetyl-alpha-D-glucosamine; MetaCyc CPD-24138
Escherichia coli serotype O:16 O antigen repeat unit (cpd46072): formula C34H57NO26, charge 0, mass 895.815; SMILES CC(=O)N[C@@H]1[C@@H](O[C@@H]2O[C@@H](C)[C@H](O)[C@@H](O[C@H]3O[C@H](CO[C@@H]4O[C@@H]([C@H](O)CO)[C@H](O)[C@H]4O)[C@@H](O)[C@H](O)[C@H]3O)[C@H]2OC(C)=O)[C@H](O)[C@@H](CO[C@H]2O[C@H](CO)[C@@H](O)[C@H](O)[C@H]2O)O[C@@H]1O; InChIKey RRMZOPPRKSGJNU-QSYHCHOOSA-N; synonyms beta-D-Galf-(1->6)-alpha-D-Glcp- (1->3)-alpha-L-Rhap-(1->3)-alpha-D-GlcpNAc; MetaCyc CPD-24002
Escherichia coli O:71/Salmonella enterica serotype O:28ac O antigen repeat unit (cpd46073): formula C28H48N2O19, charge 0, mass 716.689; SMILES CC(=O)N[C@@H]1[C@@H](O)[C@@H](O[C@@H]2[C@@H](O)[C@H](C)O[C@@H](O[C@@H]3[C@H](O)[C@@H](O)[C@H](O[C@H]4[C@@H](O)[C@@H](CO)O[C@H](O)[C@@H]4NC(C)=O)O[C@@H]3CO)[C@@H]2O)O[C@H](C)[C@H]1O; InChIKey KJVYHCYRJKWSCG-SBQCOSQXSA-N; synonyms N-3-acetyl-beta-D-quinovosaminyl-(1->3)-alpha-L-rhamnopyranosyl-(1->4)-beta-D-galactopyranosyl-(1->3)-[beta-D-glucopyranosyl-(1->4)]-N-acetyl-alpha-D-galactosamine; alpha-D-Qui3NAc-(1->3)-alpha-L-Rha-(1->4)-beta-D-Gal-(1->3)-[beta-D-Glc-(1->4)]-alpha-D-GalNAc; MetaCyc CPD-23905
Salmonella enterica serotype O:56 O antigen repeat unit (cpd46074): formula C32H54N4O21, charge 0, mass 830.793; SMILES CC(=O)N[C@@H]1[C@@H](O[C@H]2O[C@H](CO)[C@H](O[C@@H]3O[C@H](CO)[C@@H](O[C@@H]4O[C@H](C)[C@@H](NC(=O)[C@H](CO)NC(C)=O)[C@H](O)[C@H]4O)[C@H]3O)[C@H](O)[C@H]2NC(C)=O)[C@H](O)[C@@H](CO)O[C@@H]1O; InChIKey SRTCFRHNRBFZGN-PRGJDCQBSA-N; synonyms beta-4-deoxy-4[(N-acetyl-L-seryl)amino]-D-quinovose-(1->3)-beta-D-ribofuranosyl-(1->4)-N-acetyl-alpha-D-galactosaminyl-(1->3)-N-acetyl-alpha-D-glucosamine; beta-D-Qui4N(L-SerAc)-(1->3)-beta-D-Ribf-(1->4)-alpha-D-GalNAc-(1->3)-alpha-D-GlcNAc; MetaCyc CPD-23847
Escherichia coli serotype O:111/Salmonella enterica serotype O:35 O antigen repeat unit (cpd46075): formula C32H55NO22, charge 0, mass 805.78; SMILES CC(=O)N[C@@H]1[C@@H](O[C@H]2O[C@H](CO)[C@H](O[C@H]3O[C@H](CO[C@H]4O[C@@H](C)[C@@H](O)C[C@@H]4O)[C@@H](O)[C@H](O[C@H]4O[C@@H](C)[C@@H](O)C[C@@H]4O)[C@H]3O)[C@H](O)[C@H]2O)[C@H](O)[C@@H](CO)O[C@H]1O; InChIKey WYQWQTCCLYPJHQ-DOLGFDRJSA-N; synonyms Salmonella enterica group O O antigen repeat unit; Salmonella enterica serotype O:35 O antigen repeat unit; alpha-D-Col-(1->3)-[alpha-D-Col-(1->6)-]-alpha-D-Glc-(1->4)-alpha-D-Gal-(1->3)-beta-D-GlcNAc; alpha-D-colitosyl-(1->3)-[alpha-D-colitosyl-(1->6)-]-alpha-D-glucopyranosyl-(1->4)-alpha-D-galactopyranosyl-(1->3)-N-acetyl-beta-D-glucosamine; MetaCyc CPD-23782
Escherichia coli serotype O:49 O antigen repeat unit (cpd46076): formula C34H57N3O21, charge 0, mass 843.832; SMILES CC(=O)N[C@@H]1[C@@H](O[C@@H]2O[C@@H](C)[C@H](O[C@@H]3O[C@H](CO)[C@H](O[C@H]4O[C@H](C)[C@@H](NC(=O)C[C@H](C)O)[C@H](O)[C@H]4O)[C@H](O)[C@H]3NC(C)=O)[C@@H](O)[C@H]2O)[C@H](O)[C@@H](COC(C)=O)O[C@H]1O; InChIKey UOCGKDJSABONFK-NGJJJKCDSA-N; synonyms alpha-DQui4NBuS3OH-(1->4)-N-acetyl-beta-D-galactosaminyl-(1->4)-alpha-L-rhamnopyranosyl-(1->3)-N,6-diacetyl-beta-D-glucosamine; alpha-DQui4NBuS3OH-(1->4)-beta-D-GalNAc-(1->4)-alpha-L-Rha-(1->3)-beta-D-GlcNAc6Ac; MetaCyc CPD-24433
Escherichia coli serotype O:128 O antigen repeat unit (cpd46077): formula C34H58N2O25, charge 0, mass 894.83; SMILES CC(=O)N[C@@H]1[C@@H](O[C@H]2O[C@H](CO)[C@H](O[C@@H]3O[C@H](CO)[C@H](O)[C@H](O[C@@H]4O[C@H](CO)[C@H](O)[C@H](O)[C@H]4O[C@@H]4O[C@@H](C)[C@@H](O)[C@@H](O)[C@@H]4O)[C@H]3NC(C)=O)[C@H](O)[C@H]2O)[C@@H](O)[C@@H](CO)O[C@H]1O; InChIKey YMQHANXWOPAYQA-KKLMIGLMSA-N; synonyms alpha-L-Fuc-(1->2)-beta-D-Gal-(1->3)-beta-D-GalNAc-(1->4)-alpha-D-Gal-(1->3)-beta-D-GalNAc; alpha-L-fucosyl-(1->2)-beta-D-galactosyl-(1->3)-N-acetyl-beta-D-galactosaminyl-(1->4)-alpha-D-galactosyl-(1->3)-N-acetyl-beta-D-galactosamine; MetaCyc CPD-24113
Escherichia coli serotype O:73 O antigen repeat unit (cpd46078): formula C38H65NO31, charge 0, mass 1031.92; SMILES CC(=O)N[C@@H]1[C@@H](O[C@@H]2O[C@H](CO)[C@@H](O)[C@H](O[C@H]3O[C@H](CO)[C@@H](O)[C@H](O)[C@H]3O)[C@@H]2O[C@H]2O[C@H](CO)[C@@H](O[C@H]3O[C@H](CO)[C@@H](O)[C@H](O)[C@H]3O)[C@H](O)[C@@H]2O[C@H]2O[C@H](CO)[C@@H](O)[C@H](O)[C@@H]2O)[C@H](O)[C@@H](CO)O[C@@H]1O; InChIKey CIZOCUSIXLBPAJ-NYLWDQJASA-N; synonyms alpha-D-Man-(1->2)-[alpha-D-Glc-(1->4)]-alpha-D-Man-(1->2)-[alpha-D-Glc-(1->3)]-beta-D-Man-(1->3)-alpha-D-GlcNAc; alpha-D-mannosyl-(1->2)-[alpha-D-glucopyranosyl-(1->4)]-alpha-D-mannosyl-(1->2)-[alpha-D-glucopyranosyl-(1->3)]-beta-D-mannosyl-(1->3)-N-acetyl-alpha-D-glucosamine; MetaCyc CPD-23951
Salmonella enterica serotype O:21 O antigen repeat unit (cpd46079): formula C36H61N3O26, charge 0, mass 951.882; SMILES CC(=O)N[C@@H]1[C@@H](O[C@@H]2O[C@H](CO)[C@H](O[C@H]3O[C@H](CO)[C@H](O)[C@H](O[C@@H]4O[C@H](CO)[C@H](O)[C@H](O[C@H]5O[C@H](CO)[C@@H](O)[C@H](O)[C@H]5NC(C)=O)[C@H]4NC(C)=O)[C@H]3O)[C@H](O)[C@H]2O)[C@@H](O)[C@@H](CO)O[C@H]1O; InChIKey BZCSVBKHOFRTIR-ZDYDIQCKSA-N; synonyms Salmonella enterica group L O antigen repeat unit; N-acetyl-alpha-D-glucosaminyl-(1->3)-N-acetyl-beta-D-galactosaminyl-(1->3)-alpha-D-galactopyranosyl-(1->4)-beta-D-galactosyl-(1->3)-N-acetyl-beta-D-galactosamine; alpha-D-GlcNAc-(1->3)-beta-D-GalNAc-(1->3)-alpha-D-Gal-(1->4)-beta-D-Gal-(1->3)-beta-D-GalNAc; MetaCyc CPD-23894
Salmonella enterica serotype O:53 O antigen repeat unit (cpd46080): formula C28H48N2O20, charge 0, mass 732.689; SMILES CC(=O)N[C@@H]1[C@@H](O[C@@H]2O[C@@H](C)[C@H](O[C@@H]3O[C@H](CO)[C@H](O[C@H]4O[C@@H]([C@H](O)CO)[C@H](O)[C@H]4O)[C@H](O)[C@H]3NC(C)=O)[C@@H](O)[C@H]2O)[C@H](O)[C@@H](CO)O[C@H]1O; InChIKey DRPJGXKSFRATAB-HMJSXTHKSA-N; synonyms alpha-D-Galf-(1->4)-beta-D-GalNAc-(1->4)-alpha-L-Rha-(1->3)-beta-D-GlcNAc; alpha-D-galactofuranosyl-(1->4)-N-acetyl-beta-D-galactosaminyl-(1->4)-alpha-L-rhamnopyranosyl-(1->3)-N-acetyl-beta-D-glucosamine; MetaCyc CPD-23839
Salmonella enterica serotype O:6,14 O antigen repeat unit (cpd46081): formula C26H45NO21, charge 0, mass 707.636; SMILES CC(=O)N[C@@H]1[C@@H](O[C@@H]2O[C@H](CO)[C@@H](O)[C@H](O)[C@@H]2O[C@H]2O[C@H](CO)[C@@H](O)[C@H](O)[C@@H]2O[C@H]2O[C@H](CO)[C@@H](O)[C@H](O)[C@@H]2O)[C@H](O)[C@@H](CO)O[C@@H]1O; InChIKey SKPJUNOTTXNFEX-JXHJNBNASA-N; synonyms Escherichia coli serotype O:77 O antigen repeat unit; Salmonella enterica group H O antigen repeat unit (Boecker); alpha-D-Man-(1->2)-alpha-D-Man-(1->2)-beta-D-Man-(1->3)-alpha-D-GlcNAc; alpha-D-mannosyl-(1->2)-alpha-D-mannosyl-(1->2)-beta-D-mannosyl-(1->3)-N-acetyl-alpha-D-glucosamine; MetaCyc CPD-23771
solabiose (cpd46082): formula C12H22O11, charge 0, mass 342.299; SMILES OC[C@H]1OC(O)[C@H](O)[C@@H](O[C@@H]2O[C@H](CO)[C@@H](O)[C@H](O)[C@H]2O)[C@H]1O; InChIKey QIGJYVCQYDKYDW-KQBIKJCISA-N; synonyms 3-O-beta-D-glucopyranosyl-D-galactopyranose; beta-D-Glc-(1->3)-D-Gal; beta-D-glucopyranosyl-(1->3)-D-galactopyranose; beta-D-glucosyl-(1->3)-D-galactose; MetaCyc CPD-25529; reaction: Phosphate + solabiose <=> Glucose-1-phosphate + D-Galactose (rxn57092)
beta-D-glucosyl-(1->4)-D-galactose (cpd46083): formula C12H22O11, charge 0, mass 342.299; SMILES OC[C@H]1O[C@@H](O[C@@H]2[C@H](O)[C@@H](O)C(O)O[C@@H]2CO)[C@H](O)[C@@H](O)[C@@H]1O; InChIKey GUBGYTABKSRVRQ-NIUKIHERSA-N; synonyms 4-O-beta-D-glucopyranosyl-D-galactopyranose; beta-D-Glc-(1->4)-D-Gal; beta-D-glucopyranosyl-(1->4)-D-galactopyranose; MetaCyc CPD-24872; reaction: Phosphate + beta-D-glucosyl-(1->4)-D-galactose <=> Glucose-1-phosphate + Galactose (rxn60627)
b-drib-PEN-1:4 (cpd46084): synonyms beta-Rib; MetaCyc B-DRIB-PEN-1:4
beta-D-Gal-(1->4)-D-Man (cpd46085): formula C12H22O11, charge 0, mass 342.299; SMILES OC[C@H]1O[C@@H](O[C@H]2[C@H](O)[C@@H](CO)OC(O)[C@H]2O)[C@H](O)[C@@H](O)[C@H]1O; InChIKey QIGJYVCQYDKYDW-QANPIUIZSA-N; MetaCyc CPD-24117
cellobiosan (cpd46086): formula C12H20O10, charge 0, mass 324.284; SMILES OC[C@H]1O[C@@H](O[C@H]2[C@H](O)[C@@H](O)[C@@H]3OC[C@H]2O3)[C@H](O)[C@@H](O)[C@@H]1O; InChIKey LTYZUJSCZCPGHH-QRZGKKJRSA-N; synonyms beta-D-glucosyl-(1->4)-1,6-anhydro-beta-D-glucose; beta-D-glucosyl-(1->4)-levoglucosan; MetaCyc CPD-22688; reaction: H2O + cellobiosan => D-Glucose + 1,6-Anhydro-beta-D-glucose (rxn60318)
3'-ketotrehalulose (cpd46087): formula C12H20O11, charge 0, mass 340.283; SMILES O=C1[C@@H](O)[C@@H](OC[C@@]2(O)OC[C@@H](O)[C@@H](O)[C@@H]2O)O[C@H](CO)[C@H]1O; InChIKey JXHQCOBPONFEDR-UEBKFIMQSA-N; synonyms 3-dehydro-alpha-D-glucopyranose-(1->1)-beta-D-fructopyranose; MetaCyc CPD-25266; reaction: Acceptor + alpha-D-glucopyranose-(1->1)-beta-D-fructopyranose <=> Donor-H2 + 3'-ketotrehalulose (rxn59816)
b-lara-PEN-1:5 (cpd46088): synonyms Arap; beta-L-Arap; MetaCyc B-LARA-PEN-1:5
b-dara-PEN-1:4 (cpd46089): synonyms beta-Ara; beta-D-Araf; MetaCyc B-DARA-PEN-1:4
3,3'-diketo-alpha,alpha-trehalose (cpd46090): formula C12H18O11, charge 0, mass 338.268; SMILES O=C1[C@@H](O)[C@@H](O[C@H]2O[C@H](CO)[C@@H](O)C(=O)[C@H]2O)O[C@H](CO)[C@H]1O; InChIKey BKACUPMBOZRECE-MLGFEUCPSA-N; MetaCyc CPD-25261
a-lara-PEN-1:5 (cpd46091): synonyms alpha-L-Arap; MetaCyc A-LARA-PEN-1:5
alpha-D-Galp-(1->3)-L-Araf (cpd46092): formula C11H20O10, charge 0, mass 312.273; SMILES OC[C@@H]1OC(O)[C@H](O)[C@H]1O[C@H]1O[C@H](CO)[C@H](O)[C@H](O)[C@H]1O; InChIKey YNHLBDYXAQJXAN-UKJBZOTESA-N; MetaCyc CPD-24484; reaction: H2O + an alpha-D-Galp-(1->3)-alpha-L-Araf-[arabinogalactan] <=> a cleaved type II arabinogalactan + alpha-D-Galp-(1->3)-L-Araf (rxn57115)
x-lara-PEN-1:5 (cpd46093): synonyms L-Arap; MetaCyc X-LARA-PEN-1:5
b-dara-PEN-1:5 (cpd46094): synonyms beta-Arap; MetaCyc B-DARA-PEN-1:5
N-acetyl-beta-D-glucosaminyl-(1 -> 4)-N-acetyl-beta-D-muramate (cpd46095): formula C19H31N2O13, charge -1, mass 495.459; SMILES CC(=O)N[C@H]1[C@H](O[C@H]2[C@H](O[C@H](C)C(=O)[O-])[C@@H](NC(C)=O)C(O)O[C@@H]2CO)O[C@H](CO)[C@@H](O)[C@@H]1O; InChIKey WQKIVDUWFNRJHE-NNRGKNABSA-M; synonyms GlcNAc-MurNAc disaccharide; MetaCyc CPD-23334; reaction: H2O + N-acetyl-beta-D-glucosaminyl-(1 -> 4)-N-acetyl-beta-D-muramate => N-Acetyl-D-glucosamine + N-Acetylmuramate (rxn57099)